chlorogeumsanol B, 7-deacetylisochromophilone VI, isochromophilone VI, ochrephilone and 3 more biosynthetic gene cluster from Penicillium  meliponae  MMSRG-058 (MIBiG BGC0002867)

Organism: Penicillium  meliponae  MMSRG-058 (NCBI taxon 2003561)
Biosynthetic class: PKS, Type I
Locus: ON087600.1, positions 1-74487. Evidence linking the locus to the compound: Knock-out studies [doi:10.1007/s00203-023-03414-1]
Annotation: completeness complete, quality high, entry pending.

Compounds
- chlorogeumsanol B: C23H29Cl1O7, 452.1602 Da; class Chromane polyketide; SMILES OC(C(C(CC)C)O)(C)CCC1=CC2=C(Cl)C([C@](C)(OC(C3C(C)=O)=O)C3C2=CO1)=O; structure evidence: NMR [doi:10.3390/metabo11070444, doi:10.1007/s00203-023-03414-1]
- 7-deacetylisochromophilone VI: C22H28ClN1O4, 405.1707 Da; class Chromane polyketide; SMILES CC(/C=C/C1=CC2=C(Cl)C([C@](C)(O)C(C2=CN1CCCO)=O)=O)=C\C(CC)C; structure evidence: NMR [doi:10.3390/metabo11070444, doi:10.1007/s00203-023-03414-1]
- isochromophilone VI: C23H28ClNO5, 433.1656 Da; class Chromane polyketide; SMILES CC[C@H](C)/C=C(\C)/C=C/C1=CC2=C(C(=O)[C@](C(=O)C2=CN1CCO)(C)OC(=O)C)Cl; structure evidence: NMR [doi:10.3390/metabo11070444, doi:10.1007/s00203-023-03414-1]; database ids chembl:CHEMBL5072126
- ochrephilone: C23H26O5, 382.1780 Da; class Chromane polyketide; SMILES CC[C@H](C)/C=C(\C)/C=C/C1=CC2=CC(=O)[C@]3([C@@H](C2=CO1)[C@@H](C(=O)O3)C(=O)C)C; structure evidence: NMR [doi:10.1016/s0040-4039(01)82295-4, doi:10.1007/s00203-023-03414-1]
- isorotiorin: C23H28O5, 384.1937 Da; class Chromane polyketide; SMILES CC[C@H](C)/C=C(\C)/C=C/C1=CC2=CC(=O)[C@]3(C(C2CO1)C(C(=O)O3)C(=O)C)C; structure evidence: NMR [doi:10.1007/s00203-023-03414-1, doi:10.7164/antibiotics.51.1004]; database ids pubchem:6451070
- Sclerotiorin: C21H23ClO5, 390.1234 Da; class Chromane polyketide; SMILES CC[C@H](C)/C=C(\C)/C=C/C1=CC2=C(C(=O)[C@](C(=O)C2=CO1)(C)OC(=O)C)Cl; structure evidence: NMR [doi:10.3390/metabo11070444, doi:10.1007/s00203-023-03414-1]; database ids chebi:186034
- geumsanol B: C23H30O7, 418.1991 Da; class Chromane polyketide; SMILES O[C@]([C@@H]([C@H](CC)C)O)(C)CCC1=CC2=CC([C@](C)(OC([C@@]3([H])C(C)=O)=O)[C@@]3([H])C2=CO1)=O; structure evidence: NMR [doi:10.1007/s00203-023-03414-1, doi:10.1016/j.phytochem.2015.12.008]

Genes, in cluster order
- WDW19270.1 (431 aa, - strand): hypothetical protein
- WDW19271.1 (617 aa, - strand): putative carotenoid oxygenase
- WDW19272.1 (440 aa, + strand): phytoene desaturase. predicted role: biosynthetic, additional
- WDW19273.1 (420 aa, + strand): terpene cyclase. predicted role: biosynthetic; domains phytoene_synt
- WDW19274.1 (533 aa, + strand): phytoene desaturase. predicted role: biosynthetic, additional; domains Pyr_redox_2, DAO
- sclA (WDW19275.1; 2595 aa, + strand): HR polyketide synthase. predicted role: biosynthetic; domain order PKS_KS(Iterative-KS) - PKS_AT - PKS_DH - cMT - PKS_ER - PKS_KR - PKS_PP
- sclB (WDW19276.1; 595 aa, + strand): DUF4246
- sclC (WDW19277.1; 561 aa, - strand): trp halogenase. predicted role: biosynthetic, additional; domains Trp_halogenase
- sclD (WDW19278.1; 444 aa, - strand): FAD-dependent monooxygenase. predicted role: biosynthetic, additional; domains DAO
- sclE (WDW19279.1; 622 aa, + strand): putative Zn(II)2Cys6 transcription factor
- sclF (WDW19280.1; 387 aa, + strand): enoyl reductase-like protein. predicted role: biosynthetic, additional; domain order PKS_ER
- sclG (WDW19281.1; 637 aa, - strand): MFS general substrate transporter. predicted role: transport
- sclH (WDW19282.1; 449 aa, + strand): 3-O-acetyltransferase. predicted role: biosynthetic, additional; domains Transferase
- sclI (WDW19283.1; 2740 aa, + strand): NR polyketide synthase. predicted role: biosynthetic; domain order PKS_KS(Iterative-KS) - PKS_AT - PP-binding - cMT - TD
- sclJ (WDW19284.1; 491 aa, + strand): FAD-oxidoredutase. predicted role: biosynthetic, additional
- sclL (WDW19285.1; 184 aa, + strand): membrane protein
- sclM (WDW19286.1; 407 aa, - strand): hypothetical protein
- WDW19287.1 (317 aa, - strand): hypothetical protein
- sclN (WDW19288.1; 341 aa, + strand): enoyl reductase-like protein. predicted role: biosynthetic, additional; domain order PKS_ER
- WDW19289.1 (678 aa, + strand): hypothetical protein
- WDW19290.1 (213 aa, - strand): hypothetical protein
- WDW19291.1 (734 aa, - strand): DUF3176

References: doi:10.1007/s00203-023-03414-1, doi:10.3390/metabo11070444, doi:10.1016/s0040-4039(01)82295-4, doi:10.7164/antibiotics.51.1004, doi:10.1016/j.phytochem.2015.12.008